Pathway figure: Network Pharmacology Study to Reveal the Potentiality of a Methanol Extract of Caesalpinia sappan L. Wood against Type-2 Diabetes Mellitus
Paper: Network Pharmacology Study to Reveal the Potentiality of a Methanol Extract of Caesalpinia sappan L. Wood against Type-2 Diabetes Mellitus. Md. Adnan, et al. Life (Basel). 2022 Feb;12(2):277. PMC8880704, F9
Candidate Homo sapiens genes, from OCR of the figure and alias matching: CD36, SLC27A5, FABP4, RXRA, HMGCS1, APOA1, APOA2, APOC3, ME3, SCD, CYP7A1, NR1H3, CYP8B1, CYP27A1, LPL, ACSL1, DBI, FABP1, FABP3, SLC27A4, OLR1, EHHADH, ACAA1, SCP2, ACOX1, UCP1, APOA5, PLTP, ILK, FADS2, PLIN2, ANGPTL4, ADIPOQ, SORBS1, MMP1, UBC, PCK1, CPT2, ACADL, ACADM, PDPK1, AQP7
Candidate Mus musculus genes, from OCR of the figure and alias matching: Cd36, Slc27a5, Fabp4, Rxra, Ppard, Pparg, Hmgcs1, Apoa1, Apoa2, Apoc3, Me3, Cyp7a1, Nr1h3, Cyp8b1, Cyp27a1, Lpl, Acsl1, Dbi, Fabp1, Fabp3, Slc27a4, Olr1, Ehhadh, Scp2, Acox1, Ucp1, Apoa5, Pltp, Ilk, Fads2, Plin2, Angptl4, Adipoq, Sorbs1, Ubc, Pck1, Cpt2, Acadl, Acadm, Pdpk1, Aqp7

Caption: Depiction of the PPAR signaling pathway with the enriched genes in this study are shown by the red node.
